# BABAM2
Type: protein
Organism: Homo sapiens
Identifier: Q9NXR7
Protein name: BRISC and BRCA1-A complex member 2

Targets:
1. BABAM2 is a component of BRCA1-A complex (complex). PMID 20656690
2. BABAM2 is a component of BRCC ubiquitin ligase complex (complex). PMID 14636569